Enzyme: sulfoacetaldehyde acetyltransferase
EC 2.3.3.15
Class: Transferases > Acyltransferases > Acyl groups converted into alkyl groups on transfer
Systematic name: acetyl-phosphate:sulfite S-acetyltransferase (acyl-phosphate hydrolysing, 2-oxoethyl-forming)
Also called: Xsc

## Reaction
* acetyl phosphate + sulfite = 2-sulfoacetaldehyde + phosphate

## Reactions in KEGG
* Sulfoacetaldehyde + Orthophosphate <=> Acetyl phosphate + Sulfite (R05651)

## Substrates
* acetyl phosphate; sulfite

## Products
* 2-sulfoacetaldehyde; phosphate

## Pathways
* Taurine and hypotaurine metabolism (map00430)
* Metabolic pathways (map01100)

## Comment
* The reaction occurs in the reverse direction to that shown above. Requires Mg2+.

## Orthologs
* sulfoacetaldehyde acetyltransferase (xsc, K03852)

## History
* EC 2.3.3.15 created 2003

## References
* Ruff J et al. Sulphoacetaldehyde acetyltransferase yields acetyl phosphate: purification from Alcaligenes defragrans and gene clusters in taurine degradation. Biochem J 369:275-85 (2003) PMID:12358600
